Ligand: WIN55212-2
Type: synthetic organic

Targets:
- CB1 receptor [CNR1] (agonist, full agonist; pKi 6.9-8.7; human; PMID 7565624, 8819477, 8679694)
- CB2 receptor [CNR2] (agonist, full agonist; pKi 8.4-9.6; human; PMID 7565624, 8819477, 8679694)
- Glycine Receptor (All subtypes) (subunit-specific, inhibition; pIC50 6.7-7.0; α3>α2, no inhibition of α1; PMID 18755158)
- glycine receptor α2 subunit [GLRA2] (antagonist, selective; pIC50 6.7; human)
- glycine receptor α3 subunit [GLRA3] (antagonist, selective; pIC50 7.0; human)